MNXR97031: Cytochrome oxidase bd (ubiquinol-8: 2 protons)

Reaction: 4 PMF [side 1] + 2 ubiquinone-8 [side 2] + 2 H2O [side 2] = 4 PMF [side 2] + 2 ubiquinol-8 [side 2] + O2 [side 2]
Mass and charge balanced. Transport between compartments.
Compounds:
- PMF (MNXM01; mnx:PMF), H, charge 1, SMILES [H+]
- ubiquinone-8 (MNXM1368798; chebi:61683), C49H74O4, charge 0, SMILES COC1=C(OC)C(=O)C(C/C=C(\C)CC/C=C(\C)CC/C=C(\C)CC/C=C(\C)CC/C=C(\C)CC/C=C(\C)CC/C=C(\C)CCC=C(C)C)=C(C)C1=O
- H2O (WATER; mnx:WATER), H2O, charge 0, SMILES [H]O[H]
- ubiquinol-8 (MNXM191; chebi:61682), C49H76O4, charge 0, SMILES COC1=C(O)C(C)=C(C/C=C(\C)CC/C=C(\C)CC/C=C(\C)CC/C=C(\C)CC/C=C(\C)CC/C=C(\C)CC/C=C(\C)CCC=C(C)C)C(O)=C1OC
- O2 (MNXM735438; chebi:15379), O2, charge 0, SMILES O=O
EC numbers: 1.10.3.-

The same reaction in each source database:
- BiGG CYTBD (Cytochrome oxidase bd (ubiquinol-8: 2 protons)): H2O H2O [cytosol] + Ubiquinone-8 [cytosol] + 2 H+ [extracellular] = 2 H+ [cytosol] + 0.5 O2 O2 [cytosol] + Ubiquinol-8 [cytosol]
- BiGG CYTBDpp (Cytochrome oxidase bd (ubiquinol-8: 2 protons) (periplasm)): H2O H2O [cytosol] + Ubiquinone-8 [cytosol] + 2 H+ [periplasm] = 2 H+ [cytosol] + 0.5 O2 O2 [cytosol] + Ubiquinol-8 [cytosol]
- ModelSEED rxn08288 (cytochrome oxidase bd (ubiquinol-8: 2 protons) (periplasm); CYTBDpp; cytochrome oxidase bd (ubiquinol-8: 2 protons)): 0.5 O2 [inside] + 2 H+ [inside] + Ubiquinol-8 [inside] = H2O [inside] + 2 H+ [outside] + Ubiquinone-8 [inside]
- ModelSEED rxn10112 (cytochrome oxidase bd (ubiquinol-8: 2 protons); CYTBD): 0.5 O2 [inside] + 2 H+ [inside] + Ubiquinol-8 [inside] = H2O [inside] + 2 H+ [outside] + Ubiquinone-8 [inside]
- ModelSEED rxn12494 (ubiquinol oxidase; RXN0-5266.cp.metaexp.CPD-9956_UBIQUINONE-8; cytochrome oxidase bd; cytochrome oxidase bo): O2 [inside] + 4 H+ [inside] + 2 Ubiquinol-8 [inside] = 2 H2O [inside] + 4 H+ [outside] + 2 Ubiquinone-8 [inside]
- ModelSEED rxn38529 (ubiquinol oxidase; RXN0-5266.cd.maizeexp.CPD-9956_UBIQUINONE-8; cytochrome oxidase bd; cytochrome oxidase bo): O2 [inside] + 4 H+ [inside] + 2 Ubiquinol-8 [inside] = 2 H2O [inside] + 4 H+ [outside] + 2 Ubiquinone-8 [inside]
